EC 5.3.1.26: galactose-6-phosphate isomerase

Class: Isomerases (EC 5.-.-.-) > Intramolecular oxidoreductases (EC 5.3.-.-) > Interconverting aldoses and ketoses (EC 5.3.1.-)
Reaction catalysed:
- aldehydo-D-galactose 6-phosphate = keto-D-tagatose 6-phosphate
Rhea reactions: aldehydo-D-galactose 6-phosphate = keto-D-tagatose 6-phosphate (RHEA:13033)
Comments:
- involved in the tagatose 6-phosphate pathway of lactose catabolism in bacteria.
Pathways recorded on its proteins:
- Carbohydrate metabolism; D-galactose 6-phosphate degradation; D-tagatose 6-phosphate from D-galactose 6-phosphate (112)

Swiss-Prot proteins (112 in 52 organisms):
- Clostridium acetobutylicum (strain ATCC 824 / DSM 792 / JCM 1419 / IAM 19013 / LMG 5710 / NBRC 13948 / NRRL B-527 / VKM B-1787 / 2291 / W): lacA (Q97F01), lacB (Q97F02)
- Clostridium perfringens (strain 13 / Type A): lacA (Q8XNK7), lacB (Q8XNK6)
- Enterococcus faecalis (strain ATCC 700802 / V583): lacA (Q833U3), lacB (Q833U4)
- Lactococcus lactis subsp. lactis (Streptococcus lactis): lacA (P23494), lacB (P23495)
- Staphylococcus aureus: lacA (P0C1R5), lacB (P0C1R6)
- Staphylococcus aureus (strain COL): lacA (Q5HE10), lacB (Q5HE11)
- Staphylococcus aureus (strain JH1): lacA (A6U3S5), lacB (A6U3S4)
- Staphylococcus aureus (strain JH9): lacA (A5IUY4), lacB (A5IUY3)
- Staphylococcus aureus (strain MRSA252): lacA (Q6GEN4), lacB (Q6GEN5)
- Staphylococcus aureus (strain MSSA476): lacA (Q6G7B9), lacB (Q6G7C0)
- Staphylococcus aureus (strain MW2): lacA (P65252), lacB (P68797)
- Staphylococcus aureus (strain Mu3 / ATCC 700698): lacA (A7X579), lacB (A7X578)
- Staphylococcus aureus (strain Mu50 / ATCC 700699): lacA (P65250), lacB (P65646)
- Staphylococcus aureus (strain N315): lacA (P65251), lacB (P65647)
- Staphylococcus aureus (strain NCTC 8325 / PS 47): lacA (Q2G2R4), lacB (Q2G2R0)
- Staphylococcus aureus (strain Newman): lacA (A6QJ39), lacB (A6QJ38)
- Staphylococcus aureus (strain USA300 / TCH1516): lacA (A8Z305), lacB (A8YYG1)
- Staphylococcus aureus (strain USA300): lacA (Q2FET7), lacB (Q2FET8)
- Staphylococcus aureus (strain bovine RF122 / ET3-1): lacA (Q2YYJ3), lacB (Q2YYJ4)
- Staphylococcus epidermidis (strain ATCC 12228 / FDA PCI 1200): lacA (Q8CRJ2), lacB (Q8CRJ3)
- Staphylococcus epidermidis (strain ATCC 35984 / DSM 28319 / BCRC 17069 / CCUG 31568 / BM 3577 / RP62A): lacA (Q5HM35), lacB (Q5HM36)
- Staphylococcus haemolyticus (strain JCSC1435): lacA (Q4L874), lacB (Q4L873)
- Streptococcus agalactiae serotype III (strain NEM316): lacA1 (Q8E4R5), lacA2 (Q8E344), lacB1 (Q8E4R6), lacB2 (Q8E345)
- Streptococcus agalactiae serotype Ia (strain ATCC 27591 / A909 / CDC SS700): lacA (Q3JZ18), lacB (Q3JZ19)
- Streptococcus agalactiae serotype V (strain ATCC BAA-611 / 2603 V/R): lacA (Q8DXC0), lacB (Q8DXC1)
- Streptococcus equi subsp. equi (strain 4047): lacA (C0M8Q6), lacB (C0M8Q7)
- Streptococcus equi subsp. zooepidemicus (strain H70): lacA (C0MDX6), lacB (C0MDX5)
- Streptococcus equi subsp. zooepidemicus (strain MGCS10565): lacA (B4U1F8), lacB (B4U1F9)
- Streptococcus mutans serotype c (strain ATCC 700610 / UA159): lacA (P26423), lacB (P26424)
- Streptococcus pneumoniae (strain 70585): lacA (C1C7G2), lacB (C1C7G1)
- Streptococcus pneumoniae (strain ATCC 700669 / Spain 23F-1): lacA (B8ZQ66), lacB (B8ZQ65)
- Streptococcus pneumoniae (strain ATCC BAA-255 / R6): lacA (Q8DPN9), lacB (Q8DPP0)
- Streptococcus pneumoniae (strain CGSP14): lacA (B2IPT5), lacB (B2IPT6)
- Streptococcus pneumoniae (strain Hungary19A-6): lacA (B1IBZ7), lacB (B1IBZ6)
- Streptococcus pneumoniae (strain JJA): lacA (C1CEF4), lacB (C1CEF3)
- Streptococcus pneumoniae (strain P1031): lacA (C1CKT9), lacB (C1CKT8)
- Streptococcus pneumoniae (strain Taiwan19F-14): lacA (C1CRA4), lacB (C1CRA5)
- Streptococcus pneumoniae serotype 19F (strain G54): lacA (B5E4T2), lacB (B5E4T1)
- Streptococcus pneumoniae serotype 2 (strain D39 / NCTC 7466): lacA (Q04KC1), lacB (Q04KC2)
- Streptococcus pneumoniae serotype 4 (strain ATCC BAA-334 / TIGR4): lacA (Q97QL0), lacB (Q97QL1)
- Streptococcus pyogenes serotype M1: lacA1 (Q99YH1), lacA2 (Q99Y12), lacB1 (Q99YH2), lacB2 (Q99Y13)
- Streptococcus pyogenes serotype M12 (strain MGAS2096): lacB (Q1J9U7)
- Streptococcus pyogenes serotype M12 (strain MGAS9429): lacB (Q1JJZ6)
- Streptococcus pyogenes serotype M18 (strain MGAS8232): lacA1 (Q8NZV6), lacA2 (Q7CMS1), lacB1 (Q8NZV7), lacB2 (Q8NZD8)
- Streptococcus pyogenes serotype M28 (strain MGAS6180): lacA1 (Q48RV9), lacA2 (Q48RC2), lacB1 (Q48RW0), lacB2 (Q48RC3)
- Streptococcus pyogenes serotype M3 (strain ATCC BAA-595 / MGAS315): lacA1 (P0DC04), lacA2 (P0DC06), lacB1 (P0DC08), lacB2 (P0DC10)
- Streptococcus pyogenes serotype M3 (strain SSI-1): lacA1 (P0DC05), lacA2 (P0DC07), lacB1 (P0DC09), lacB2 (P0DC11)
- Streptococcus pyogenes serotype M5 (strain Manfredo): lacB (A2RD12)
- Streptococcus pyogenes serotype M6 (strain ATCC BAA-946 / MGAS10394): lacA1 (Q5XAI1), lacA2 (Q5X9Y1), lacB1 (Q5XAI2), lacB2 (Q5X9Y2)
- Streptococcus sanguinis (strain SK36): lacB (A3CPH6)
- Streptococcus suis (strain 05ZYH33): lacB (A4VV69)
- Streptococcus suis (strain 98HAH33): lacB (A4W1H6)
